Decreased, neuroplasticity
Key event 1330, AOP-Wiki

Level of organisation: Molecular
Cell type: neural cell
Organ: brain
Upstream events: Brain-derived neurotrophic factor (BDNF) gene expression, reduced; Reduced levels of BDNF
Downstream events: Increased, agitation; Increased, depression
Taxa (evidence): human (high), rat (high), mouse (high)
Life stages: During brain development, adulthood and aging (high)
Sex: Mixed (high)

Part of:
- Network of SSRIs (selective serotonin reuptake inhibitors) (AOP 214, as key event)
- Mental stress to depression (AOP 221, as key event)
- Mental stress to agitation (AOP 222, as key event)
- Serotonin transporter activation to depression (AOP 224, as key event)
- Serotonin transporter activation to agitation (AOP 225, as key event)
- Binding of Alpha 1-Adrenergics to Agonists Leading to Depression (AOP 604, as key event)

How it works:
- Neuroplasticity, also known as synaptic or brain plasticity, is a mechanism by which the brain undergoes structural and functional changes. It is defined as the brain’s ability to modify its activity in response to extrinsic and intrinsic stimuli, enabling the reorganization of its structure and function — for example, following brain injury. (Puderbaugh et al; 2023)
- The biochemical processes that occur and are associated with synapses and other components of the brain form the foundation of neuroplasticity. These processes involve both functional and structural changes in the brain, enabling adaptation to the environment, learning, memory formation, and rehabilitation following brain injury. (Gulyaeva 2017)
-
Basically, neuroplasticity can be defined primarily as the modification of the structure or function of the nervous system in response to environmental changes. (Stee & Peigneux, 2021)
-
Synaptic plasticity is time-dependent. (Johson et al; 2023)
-
It is suggested that neuroplasticity is also associated with neurogenesis. (Stee et al., 2021)
-
Recently, neuroplastic changes have also been found in the thickness of the myelin sheath and in the diameter of the axon. (Fields, 2015; Xin e Chan, 2020; Tramblay et al., 2021)
-
Although the initial description of neuroplasticity focused solely on the brain, it actually occurs throughout the entire central nervous system. (Liu & Chambers, 1958)
-
In basic research, it has been observed that chronic stress leads to impaired neuroplasticity, resulting in neuronal atrophy and synaptic loss in the medial prefrontal cortex (mPFC) and the hippocampus. Structural alterations and changes in specific neural circuits are associated with performance deficits observed in depressed patients during cognitive and neuropsychological tasks. Such deficits are consistent with a reduced ability to interact flexibly with stimuli and to engage in goal-directed cognition efficiently. (Price & Duman, 2020)

How it is measured or detected:
The main approaches to detect and measure the reduction of neural plasticity include:
Biochemical and protein markers: altered levels of brain-derived neurotrophic factor (BDNF) are associated with impaired synaptic plasticity, as well as imbalances between excitatory and inhibitory neuronal signaling. (Sarriés-Serrano et al., 2025)
Neuroimaging or electrophysiological techniques: studies using EEG or fMRI can identify structural and functional changes that may reflect reduced synaptic plasticity. (Herzberg et al., 2024)
Animal models demonstrating reduced synaptic activity: for instance, studies have shown that dopamine depletion induces alterations in hippocampal synaptic plasticity in mice. (Kim et al., 2023)
Behavioral and cognitive/neuropsychological performance assays: deficits in tasks requiring cognitive effort, learning, or memory may indicate altered neuroplasticity and serve as an indirect measurement method.
Use of indirect biomarkers: peripheral biomarkers, such as those found in blood or saliva, can also serve as indicators of changes related to brain plasticity. (Mougeot et al., 2016)

Taxonomic applicability:
Neuroplasticity is well characterized in vertebrates. Animal models such as rats and mice are well established as tools for studying neural plasticity. More recently, zebrafish (Danio rerio) have also been used as an experimental model to investigate neuroplasticity. (De Jager et al., 2024; Hall & Tropepe, 2018., Calvo‑Ochoa & Byrd‑Jacobs, 2019)

References:
Puderbaugh, M. and P. D. Emmady (2023), Neuroplasticity, Hennepin Healthcare and UNC School of Medicine, Atrium Health, last updated 1 May 2023.
Gulyaeva, N. V. (2017). Molecular mechanisms of neuroplasticity: An expanding universe. Biochemistry (Moscow), 82(3), 237–245. https://doi.org/10.1134/S0006297917030014
Stee, W., & Peigneux. (2021). Post-learning micro- and macro-structural neuroplasticity changes with time and sleep. Biochemical Pharmacology, 191, 114369. https://doi.org/10.1016/j.bcp.2020.114369
Fields, R.D. (2015). A new mechanism of nervous system plasticity: activity-dependent myelination. Nature Reviews Neuroscience, 16(12), 756–767. https://doi.org/10.1038/nrn4023
Xin, W., & Chan, J.R. (2020). Myelin plasticity: sculpting circuits in learning and memory. Nature Reviews Neuroscience, 21, 682–694. https://doi.org/10.1038/s41583-020-00379-8
Tremblay, S.A., Jäger, A.-T., Huck, J., Giacosa, C., Beram, S., Schneider, U., Grahl, S., Villringer, A., Tardif, C.L., Bazin, P.-L., Steele, C.J., & Gauthier, C.J. (2021). White matter microstructural changes in short-term learning of a continuous visuomotor sequence. Brain Structure and Function, 226, 2061–2077. https://doi.org/10.1007/s00429-021-02267-y
Liu, C.N., & Chambers, W.W. (1958). Intraspinal sprouting of dorsal root axons: development of new collaterals and preterminals following partial denervation of the spinal cord in the cat. AMA Archives of Neurology and Psychiatry, 79(1), 46–61. https://doi.org/10.1001/archneurpsyc.1958.02340010050005
Price, R.B., & Duman, R. (2020). Neuroplasticity in cognitive and psychological mechanisms of depression: an integrative model. Molecular Psychiatry, 25, 530–543. https://doi.org/10.1038/s41380-019-0615-x
Sarriés-Serrano, U., Miquel-Rio, L., Santana, N., Paz, V., Sancho-Alonso, M., Callado, L.F., Meana, J.J., & Bortolozzi, A. (2025). Impaired unfolded protein response, BDNF and synuclein markers in the dorsolateral prefrontal cortex and caudate nucleus postmortem of patients with depression and Parkinson’s disease. Progress in Neuro-Psychopharmacology & Biological Psychiatry, 128, 111299. https://doi.org/10.1016/j.pnpbp.2025.111299
Herzberg, M.P., Nielsen, A.N., Luby, J., & Sylvester, C.M. (2024). Measuring neuroplasticity in human development: the potential to guide the type and timing of mental health interventions. Neuropsychopharmacology. Published online August 5, 2024. https://doi.org/10.1038/s41386-024-01947-7
Kim, B., Kim, J.-S., Youn, B., & Changjong, L. (2023). Dopamine depletion alters neuroplasticity-related signaling in the rat hippocampus. Experimental Neurobiology, 32(6), 557–567. https://doi.org/10.1080/19768354.2023.2294308
Mougeot, J.-L.C., Hirsch, M.A., Stevens, C.B., & Mougeot, F.K.B. (2016). Oral biomarkers in exercise-induced neuroplasticity in Parkinson’s disease. Oral Diseases, 22(8), 745–753. https://doi.org/10.1111/odi.12463
De Jager, J.E., Boesjes, R., Roelandt, G.H.J., Koliaki, I., Sommer, Í.E.C., Schoevers, R.A., & Nuninga, J.O. (2024). Shared effects of electroconvulsive shocks and ketamine on neuroplasticity: a systematic review of animal models of depression. Neuroscience & Biobehavioral Reviews, (105796). https://doi.org/10.1016/j.neubiorev.2024.105796
Hall, Z.J., & Tropepe, V. (2018). Movement maintains forebrain neurogenesis via peripheral neural feedback in larval zebrafish. eLife, 7, e31045. https://doi.org/10.7554/eLife.31045
Calvo‑Ochoa, E., & Byrd‑Jacobs, C.A. (2019). The olfactory system of zebrafish as a model for the study of neurotoxicity and injury: implications for neuroplasticity and disease. International Journal of Molecular Sciences, 20(7), 1639. https://doi.org/10.3390/ijms20071639